Kinetic measurements of one enzymatic reaction
Arabidopsis thaliana: Hexosyltransferases (EC 2.4.1), UGT72B1 (Q9M156). Source: Characterization and engineering of the bifunctional N- and O-glucosyltransferase involved in xenobiotic metabolism in plants (PMID 18077347).
  - forward direction
Brassica napus: Hexosyltransferases (EC 2.4.1), ugt2 (A5I865). Source: Characterization and engineering of the bifunctional N- and O-glucosyltransferase involved in xenobiotic metabolism in plants (PMID 18077347).
  - forward direction

Reaction: 3,4-Dichloroaniline + UDPglucose <-> UDP + N-beta-D-Glucopyranosyl-3,4-dichloroaniline (SABIO-RK)